MNXR162333: Transport of ProCys, Extracellular

Reaction: PMF [side 1] + Prolyl-Cysteine [side 1] = PMF [side 2] + Prolyl-Cysteine [side 2]
Mass and charge balanced. Transport between compartments.
Compounds:
- PMF (MNXM01; mnx:PMF), H, charge 1, SMILES [H+]
- Prolyl-Cysteine (MNXM744851; biggM:procys), C8H14N2O3S, charge 0, SMILES O=C(N[C@@H](CS)C(=O)O)C1CCCN1

The same reaction in each source database:
- BiGG PROCYSt (Transport of ProCys, Extracellular): H+ [cytosol] + Prolyl-Cysteine [cytosol] = H+ [extracellular] + Prolyl-Cysteine [extracellular]
- VMH PROCYSt: h [extracellular] + Prolyl-Cysteine [extracellular] => h [cytosol] + Prolyl-Cysteine [cytosol]
